Pathway: 3-deoxy-D-manno-octulosonate biosynthesis
Organism: Escherichia coli O45:K1 (strain S88 / ExPEC)

Class: Carbohydrate biosynthesis

Sub-pathway: 3-deoxy-D-manno-octulosonate from D-ribulose 5-phosphate
Step 2 of 3: 2-dehydro-3-deoxyphosphooctonate aldolase, gene kdsA (ECS88_1283), UniProt B7MKB7, EC 2.5.1.55
  D-arabinose 5-phosphate + phosphoenolpyruvate + H2O = 3-deoxy-alpha-D-manno-2-octulosonate-8-phosphate + phosphate [RHEA:14053]
  Location: Cytoplasm
  Evidence for the pathway: by sequence model
